Dysregulation of A-to-I RNA editing promotes cancer progression
RNA editing in mesothelioma: a look forward. Ananya Hariharan, et al. Open Biol. 2020 Oct;10(10):200112. PMC7653364, F4

Dysregulation of A-to-I RNA editing promotes cancer progression. ADAR1 upregulation leads to elevated editing within targets, e.g. AZIN1, DHFR, GLI1 and FAK. The increase in A-to-I editing of these targets contributes to cancer development and progression via different cellular pathways. AZIN1 editing increases polyamine biosynthesis resulting in increased cell proliferation. Editing of the 3′-UTR of DHFR increases the stability of the mRNA and hence causes resistance to anti-folates. Edited GLI1 upregulates the Hedgehog pathway and therefore enables cells to self-renew. Edited FAK mRNA degrades slowly causing a build-up of FAK which results in increased cell migration and invasion. Downregulation of ADAR1 editing decreases the editing of GABRA3. Unedited GABRA3 promotes cancer cell invasion and metastasis through upregulation of the Akt pathway. A decrease in ADAR2 editing activity affects targets such as IGFBP7 and miR-221, -222, -21. Unedited IGFBP7 mRNA is highly unstable and results in inhibition of senescence. Hypoediting of miR-221, -222, -21 leads to an increase in their maturation resulting in faster cells cycling. Red mark indicates A-to-I editing, while blue dot indicates an unedited site.

Possible Homo sapiens genes, matched automatically to the figure's text: DHFR, GABRA3, IGFBP7, GLI1
